Curated chemical-gene interactions, Comparative Toxicogenomics Database
Organism: organism not stated

The compound results in decreased susceptibility to protein:
- TGFA (PMID 21967610)

The compound results in increased susceptibility to protein:
- TGFA (PMID 21967610)

Interactions in context:
- the compound inhibits the reaction [leptomycin B inhibits the reaction [TGFA protein results in decreased secretion of CCL2 protein]] (PMID 21967610)
- the compound inhibits the reaction [leptomycin B promotes the reaction [TGFA protein results in increased secretion of CXCL8 protein]] (PMID 21967610)
- the compound inhibits the reaction [[TGFA protein co-treated with IFNG protein] results in increased secretion of CXCL8 protein] (PMID 21967610)
- the compound inhibits the reaction [TNF protein results in increased expression of CXCL8 mRNA] (PMID 23527233)
- the compound inhibits the reaction [TNF protein results in increased secretion of CXCL8 protein] (PMID 23527233)
- PD168393 inhibits the reaction [[TGFA protein co-treated with the compound] results in increased expression of CXCL8 mRNA] (PMID 21967610)
- [TGFA protein co-treated with the compound] results in increased expression of CXCL8 mRNA (PMID 21967610)
- TNF protein inhibits the reaction [the compound results in decreased secretion of CXCL8 protein] (PMID 23527233)
- [the compound co-treated with TNF protein] results in decreased phosphorylation of EGFR protein (PMID 23527233)
- the compound inhibits the reaction [[TGFA protein co-treated with IFNG protein] results in increased phosphorylation of EGFR protein] (PMID 21967610)
- the compound inhibits the reaction [TGFA protein results in increased phosphorylation of EGFR protein] (PMID 21967610)
- [leptomycin B co-treated with TGFA protein co-treated with the compound] affects the localization of EGFR protein modified form (PMID 21967610)
- the compound inhibits the reaction [[TGFA protein co-treated with IFNG protein] results in increased phosphorylation of RELA protein] (PMID 21967610)
- the compound inhibits the reaction [TNF protein results in increased phosphorylation of RELA protein] (PMID 23527233)

Compound: acteoside (MeSH C058956)
